mercury(II) reductase (EC 1.16.1.1): catalytic mechanism

Mercuric reductase is responsible for detoxifying and volatilising mercury as Hg0. The catalytic centre is activated when in the diol form, rather than the disulfide. This preliminary, activating reduction step is proposed to involve another NADPH molecule. Both forms are present under physiological conditions and have been identified by structural data [PMID:16114877, PMID:2067577].
Reference protein: Mercuric reductase, merA (P00392) of Pseudomonas aeruginosa
Reaction: mercury(2+) (CHEBI:16793) + NADPH(4-) (CHEBI:57783) => mercury(0) (CHEBI:16170) + NADP(3-) (CHEBI:58349) + hydron (CHEBI:15378)

Catalytic residues:
- Cys11: activator, covalently attached, electrostatic stabiliser, metal ligand, nucleofuge, nucleophile, proton acceptor, proton donor
- Cys141 (Cys47 in PDB 1zk7 chain A, CATH 3.50.50.60): activator, electrofuge, electrophile, metal ligand, nucleofuge, nucleophile, polar interaction
- Cys14: activator, covalently attached, electrofuge, electrophile, electrostatic stabiliser, hydrogen bond acceptor, hydrogen bond donor, increase nucleophilicity, metal ligand, nucleofuge, nucleophile, proton acceptor, proton donor
- Tyr62: electrostatic stabiliser, hydrogen bond acceptor
- Cys136 (Cys42 in PDB 1zk7 chain A, CATH 3.50.50.60): activator, covalently attached, hydrogen bond acceptor, metal ligand, nucleofuge, nucleophile, proton acceptor, proton donor
- Met9: electrostatic stabiliser, increase nucleophilicity, steric role
- Cys558 (Cys464 in PDB 1zk7 chain A, CATH 3.30.390.30): activator, electrostatic stabiliser, metal ligand, nucleofuge, nucleophile, proton acceptor, proton donor
- Cys559 (Cys465 in PDB 1zk7 chain A, CATH 3.30.390.30): activator, covalently attached, electrostatic stabiliser, hydrogen bond acceptor, metal ligand, nucleofuge, nucleophile, proton acceptor, proton donor

Mechanism proposal 1 (rating 3 of 3): The first steps of this mechanism are responsible for moving the Hg(II) ion from the N-terminus of the protein to where the FAD is bound. The NADPH substrate transfers a hydride to the FAD cofactor. The FAD cofactor now attacks the mercury centre, eliminating Cys136 and forming a carbon-mercury intermediate. Cys136 abstracts a proton from the flavin-mercury adduct, initiating a reductive elimination of the mercury metal and thiolate Cys141. The active site is regenerated when Cys558' is reprotonated.
Step 1. The catalytic centre is activated towards its function in the presence of NADPH. The group reduces a disulfide bond between Cys141 and Cys136, forming the dithiol species which is necessary for catalysis to occur. A charge transfer complex exists between the FAD cofactor and Cys141 [DOI:10.1021/ar00177a006]. The two N terminal Cys residues (Cys11/Cys14) form part of a soft-metal binding domain. The positive charge of the N terminus, as well as the presence of specific interactions with surrounding residues lowers the pKa of these cysteine thiols relative to unstructured peptide analogues, enhancing their nucleophilic character and therefore their reactivity with Hg over other peptide sequences. Thus, in this step the distal sulfur of Cys11 acts as a nucleophile towards the Hg(II) complex.
Step 2. The thiolate anion formed on the substrate acts as a base towards the protonated Cys11.
Step 3. The adjacent sulfur of Cys14 acts as a nucleophile towards the mercury-enzyme adduct. This releases the mercury free thiol-thiolate molecule with concomitant formation of a bridged thio-mercury enzyme complex.
Step 4. The charged sulfur of the eliminated group removes a proton from the positively charged mercury-cysteine adduct. The dithiol equivalent of the substrate is released.
Step 5. The mercury metal is transferred from the N terminal binding site to a thiol pair situated more closely within the active site [PMID:16114877]. Cys559AA acts as a nucleophile towards the Hg(II) metal, displacing it from the metal binding motif.
Step 6. The Cys11 thiolate now acts as a base towards the positively charged Cys559AA, regenerating one of the soft-metal binding motif thiols.
Step 7. Cys558AA now attacks the mercury, forming a sulfide-mercury link while eliminating the Cys14 thiolate.
Step 8. The thiolate form of Cys14 abstracts a proton from the positively charged sulfur of Cys558AA.
Step 9. Cys136 acts as a nucleophile towards the close proximity mercury-thiol adduct, forming another metal-ligand bridging intermediate.
Step 10. The resulting positively charged sulfur is deprotonated by Cys559AA
Step 11. Cys141 displaces Cys558AA within the metal coordination sphere.
Step 12. The NADPH substrate transfers a hydride to the FAD cofactor.
Step 13. The FAD cofactor now attacks the mercury centre, eliminating Cys136 and forming a carbon-mercury intermediate.
Step 14. Cys136 abstracts a proton from the flavin-mercury adduct, initiating a reductive elimination of the mercury metal and thiolate Cys141.
Step 15. The active site is regenerated when Cys558AA is reprotonated. In this inferred return step, the identiy of the proton donor is not clear.
Chemical components: elimination (not covered by the Ingold mechanisms), enzyme-substrate complex formation, native state of cofactor regenerated, inferred reaction step, overall product formed, bimolecular nucleophilic substitution, hydride transfer, enzyme-substrate complex cleavage, native state of enzyme regenerated, decoordination from a metal ion, cofactor used, coordination to a metal ion, overall reactant used, intermediate formation, proton transfer
References: (PMID:16114877); (PMID:2067577); doi:10.1021/ar00177a006; (PMID:20828160); (PMID:1310417); (PMID:17457514)

Mechanism proposal 2 (rating 2 of 3): The first steps of this mechanism are responsible for moving the Hg(II) ion from the N-terminus of the protein to where the FAD is bound. The NADPH substrate transfers a hydride to the FAD cofactor. The FAD cofactor now attacks Cys141, forming an enzyme-FAD complex with loss of Hg(0). Reductive elimination initiated by the thiolate of Cys136 regenerates the cofactor. The active site is regenerated when Cys558' is reprotonated.
Step 1. The catalytic centre is activated towards its function in the presence of NADPH. The group reduces a disulfide bond between Cys141 and Cys136, forming the dithiol species which is necessary for catalysis to occur. A charge transfer complex exists between the FAD cofactor and Cys141 [DOI:10.1021/ar00177a006]. The two N terminal Cys residues (Cys11/Cys14) form part of a soft-metal binding domain. The positive charge of the N terminus, as well as the presence of specific interactions with surrounding residues lowers the pKa of these cysteine thiols relative to unstructured peptide analogues, enhancing their nucleophilic character and therefore their reactivity with Hg over other peptide sequences. Thus, in this step the distal sulfur of Cys11 acts as a nucleophile towards the Hg(II) complex.
Step 2. The thiolate anion formed on the substrate acts as a base towards the protonated Cys11.
Step 3. The adjacent sulfur of Cys14 acts as a nucleophile towards the mercury-enzyme adduct. This releases the mercury free thiol-thiolate molecule with concomitant formation of a bridged thio-mercury enzyme complex.
Step 4. The charged sulfur of the eliminated group removes a proton from the positively charged mercury-cysteine adduct. The dithiol equivalent of the substrate is released.
Step 5. The mercury metal is transferred from the N terminal binding site to a thiol pair situated more closely within the active site [PMID:16114877]. Cys559AA acts as a nucleophile towards the Hg(II) metal, displacing it from the metal binding motif.
Step 6. The Cys11 thiolate now acts as a base towards the positively charged Cys559AA, regenerating one of the soft-metal binding motif thiols.
Step 7. Cys558AA now attacks the mercury, forming a sulfide-mercury link while eliminating the Cys14 thiolate.
Step 8. The thiolate form of Cys14 abstracts a proton from the positively charged sulfur of Cys558AA.
Step 9. Cys136 acts as a nucleophile towards the close proximity mercury-thiol adduct, forming another metal-ligand bridging intermediate.
Step 10. The resulting positively charged sulfur is deprotonated by Cys559AA
Step 11. Cys141 displaces Cys558AA within the metal coordination sphere.
Step 12. The NADPH substrate transfers a hydride to the FAD cofactor.
Step 13. The FAD cofactor attacks Cys141, forming an enzyme-FAD complex with loss of Hg(0).
Step 14. Cys136 abstracts a proton from the enzyme-FAD adduct, initiating a reductive elimination of thiolate Cys141.
Step 15. The active site is regenerated when Cys558AA is reprotonated. In this inferred return step, the identiy of the proton donor is not clear.
Chemical components: elimination (not covered by the Ingold mechanisms), enzyme-substrate complex formation, native state of cofactor regenerated, overall product formed, bimolecular nucleophilic substitution, hydride transfer, enzyme-substrate complex cleavage, native state of enzyme regenerated, decoordination from a metal ion, cofactor used, coordination to a metal ion, overall reactant used, intermediate formation, proton transfer
References: (PMID:1310417); (PMID:17457514)
